Frmd4a: innate immunity interactions
Curated in InnateDB. Organism: Mus musculus.

Frmd4a interacts with Tal1 (physical association; Frmd4a dna). chromatin immunoprecipitation assay, hematopoietic progenitor cell, hematopoietic cell line, PMID 19346495